EC 6.3.1.2: glutamine synthetase (BRENDA) (part 13 of 15)
Reaction: ATP + L-glutamate + NH3 = ADP + phosphate + L-glutamine

Protein in Solanum lycopersicum: cultivar Micro-Tom [Scarpeci 2007]
Substrates and products in Solanum lycopersicum: ATP + L-Glu + NH4+ -> ADP + phosphate + L-Gln [Scarpeci 2007]
Localisation in Solanum lycopersicum: chloroplast [Scarpeci 2007]; cytosol [Scarpeci 2007]
Source tissue in Solanum lycopersicum: fruit [Scarpeci 2007]; fruit (GS2 is only detected in green fruits, not detected in red, mature fruits) [Scarpeci 2007]; leaf [Scarpeci 2007]
Molecular weight in Solanum lycopersicum: 42000 Da (SDS-PAGE, in green fruits) [Scarpeci 2007]; 45000 Da (SDS-PAGE, in leaves) [Scarpeci 2007]
Names used in Solanum lycopersicum: Glutamine synthetase [Scarpeci 2007]; GS1 [Scarpeci 2007]; GS2 [Scarpeci 2007]

Protein in Torpedo marmorata: studied in [Ari 2008]
Natural substrates and products in Torpedo marmorata: ATP + L-glutamate + NH3 -> ADP + phosphate + L-glutamine [Ari 2008]
Cofactors in Torpedo marmorata: ATP [Ari 2008]
Metals and ions in Torpedo marmorata: Mg2+ [Ari 2008]
Source tissue in Torpedo marmorata: astrocyte [Ari 2008]; diencephalon (astrocyte-like cells) [Ari 2008]; glial cell [Ari 2008]; mesencephalon (astrocyte-like cells) [Ari 2008]; nervous tissue distribution, immunohistochemic analysis, overview [Ari 2008]; telencephalon [Ari 2008]
Application in Torpedo marmorata: the enzyme is a tissue marker in central nervous tissue, especially for astrocytes [Ari 2008]
Names used in Torpedo marmorata: Glutamine synthetase [Ari 2008]

Protein in Beta vulgaris: isozyme GS2 [Berlicki 2008]
Reaction and mechanism in Beta vulgaris: ATP + L-glutamate + NH3 = ADP + phosphate + L-glutamine (reaction mechanism) [Berlicki 2008]
Natural substrates and products in Beta vulgaris: ATP + L-glutamate + NH3 -> ADP + phosphate + L-glutamine [Berlicki 2008]
Substrates and products in Beta vulgaris: ATP + L-glutamate + NH3 -> ADP + phosphate + L-glutamine (a two-step reaction with phosphorylation of L-glutamate by ATP to give gamma-glutamyl phosphate followed by addition of ammonia and release of phosphate resulting in L-glutamine, phosphate and ADP) [Berlicki 2008]; structure-activity relationship, overview [Berlicki 2008]
Cofactors in Beta vulgaris: ATP [Berlicki 2008]
Metals and ions in Beta vulgaris: Mg2+ [Berlicki 2008]
Inhibitors (-) in Beta vulgaris: structure-activity relationships and inhibitor design, overview [Berlicki 2008]; Phosphinothricin (isolated from Streptomyces viridochromogenes) [Berlicki 2008]
Ki in Beta vulgaris: 0.0065 mM for Phosphinothricin (isozyme GS2) [Berlicki 2008]
Subunits in Beta vulgaris: decamer [Berlicki 2008]
Names used in Beta vulgaris: Glutamine synthetase [Berlicki 2008]

Protein in Senna obtusifolia: isozyme GS2 [Berlicki 2008]
Reaction and mechanism in Senna obtusifolia: ATP + L-glutamate + NH3 = ADP + phosphate + L-glutamine (reaction mechanism) [Berlicki 2008]
Natural substrates and products in Senna obtusifolia: ATP + L-glutamate + NH3 -> ADP + phosphate + L-glutamine [Berlicki 2008]
Substrates and products in Senna obtusifolia: ATP + L-glutamate + NH3 -> ADP + phosphate + L-glutamine (a two-step reaction with phosphorylation of L-glutamate by ATP to give gamma-glutamyl phosphate followed by addition of ammonia and release of phosphate resulting in L-glutamine, phosphate and ADP) [Berlicki 2008]; structure-activity relationship, overview [Berlicki 2008]
Cofactors in Senna obtusifolia: ATP [Berlicki 2008]
Metals and ions in Senna obtusifolia: Mg2+ [Berlicki 2008]
Inhibitors (-) in Senna obtusifolia: structure-activity relationships and inhibitor design, overview [Berlicki 2008]; Phosphinothricin (isolated from Streptomyces viridochromogenes) [Berlicki 2008]
Ki in Senna obtusifolia: 0.0085 mM for Phosphinothricin (isozyme GS2) [Berlicki 2008]
Subunits in Senna obtusifolia: decamer [Berlicki 2008]
Names used in Senna obtusifolia: Glutamine synthetase [Berlicki 2008]

Protein in Photobacterium phosphoreum: studied in [Kimura 1986]
Substrates and products in Photobacterium phosphoreum: ATP + L-Glu + NH4+ -> ADP + phosphate + L-Gln [Kimura 1986]
Inhibitors (-) in Photobacterium phosphoreum: Ala [Kimura 1986]; Gly [Kimura 1986]; Ser [Kimura 1986]
KM in Photobacterium phosphoreum: enzyme activity is controlled by adenylylation [Kimura 1986]
Specific activity in Photobacterium phosphoreum: 59.3 µmol/min/mg [Kimura 1986]
Subunits in Photobacterium phosphoreum: x * 56000, SDS-PAGE [Kimura 1986]
Molecular weight in Photobacterium phosphoreum: 56000 Da (x * 56000, SDS-PAGE) [Kimura 1986]; 670000 Da (gel filtration) [Kimura 1986]
pH optimum in Photobacterium phosphoreum: pH-optimum varies considerably with the state of adenylylation, and with the divalent cation used to determine the activity [Kimura 1986]

Protein in Gallus gallus: studied in [Meister 1985, Watford 2005, Matthews 2010]
Substrates and products in Gallus gallus: ATP + L-Glu + NH4+ -> ADP + phosphate + L-Gln [Meister 1985]; Gln + hydroxylamine + ADP -> gamma-Glutamylhydroxamate + NH4+ + ? [Meister 1985]
Localisation in Gallus gallus: mitochondrion (the N-terminus of glutamine synthetase, which constitutes a weak mitochondrial targeting signal, is sufficient to direct a chimeric protein to the mitochondria in hepatocytes and to the cytoplasm in astrocytes. The mitochondrial membrane potential in hepatocytes is more negative than in astrocytes) [Matthews 2010]
Source tissue in Gallus gallus: liver [Meister 1985]; neural retina [Meister 1985]; liver (activity is increased in liver during starvation) [Watford 2005]; muscle (activity in breast muscle is low when compared to leg muscle, starvation causes no change in enzyme activity) [Watford 2005]; brain (glutamine synthetase transcripts of liver and brain cells are identical, no difference in the amino acid sequence of the protein. The N-terminus of glutamine synthetase, which constitutes a weak mitochondrial targeting signal, is sufficient to direct a chimeric protein to the mitochondria in hepatocytes and to the cytoplasm in astrocytes) [Matthews 2010]; liver (glutamine synthetase transcripts of liver and brain cells are identical, no difference in the amino acid sequence of the protein. The N-terminus of glutamine synthetase, which constitutes a weak mitochondrial targeting signal, is sufficient to direct a chimeric protein to the mitochondria in hepatocytes and to the cytoplasm in astrocytes) [Matthews 2010]
Post-translational modification in Gallus gallus: proteolytic modification (the N-terminus of glutamine synthetase, which constitutes a weak mitochondrial targeting signal, is sufficient to direct a chimeric protein to the mitochondria in hepatocytes and to the cytoplasm in astrocytes) [Matthews 2010]

Protein in Pseudomonas syringae: pv. Tabaci [Thomas 1985]
Substrates and products in Pseudomonas syringae: ATP + L-Glu + NH4+ -> ADP + phosphate + L-Gln [Thomas 1985]
Inhibitors (-) in Pseudomonas syringae: ATP [Thomas 1985]; L-Glu (50-100 mM, substrate inhibition) [Thomas 1985]; Mg2+ (inhibits gamma-glutamyl transferase activity) [Thomas 1985]; NH4Cl (substrate inhibition at high concentrations) [Thomas 1985]; Tabtoxinine-beta-lactam [Thomas 1985]
Specific activity in Pseudomonas syringae: 41.6 µmol/min/mg (gamma-glutamylhydroxamate assay) [Thomas 1985]
Subunits in Pseudomonas syringae: x * 60000, SDS-PAGE [Thomas 1985]
Molecular weight in Pseudomonas syringae: 60000 Da (x * 60000, SDS-PAGE) [Thomas 1985]
Thermal stability in Pseudomonas syringae: 60 °C (stable for 1 h) [Thomas 1985]

Protein in Raja clavata / Raja miraletus: studied in [Ari 2008]
Natural substrates and products in Raja clavata / Raja miraletus: ATP + L-glutamate + NH3 -> ADP + phosphate + L-glutamine [Ari 2008]
Cofactors in Raja clavata / Raja miraletus: ATP [Ari 2008]
Metals and ions in Raja clavata / Raja miraletus: Mg2+ [Ari 2008]
Source tissue in Raja clavata / Raja miraletus: astrocyte [Ari 2008]; glial cell [Ari 2008]; lateral ventricle [Ari 2008]; nervous tissue distribution, immunohistochemic analysis, overview [Ari 2008]; telencephalon [Ari 2008]
Application in Raja clavata / Raja miraletus: the enzyme is a tissue marker in central nervous tissue, especially for astrocytes [Ari 2008]
Names used in Raja clavata / Raja miraletus: Glutamine synthetase [Ari 2008]

Protein in Streptomyces coelicolor: glnA (P15106) (four highly homolgous GSI protein sequences GlnA1, GlnA2, GlnA3, and GlnA4) [Harper 2008]
Natural substrates and products in Streptomyces coelicolor: ATP + L-glutamate + NH3 -> ADP + phosphate + L-glutamine (only GlnA1 appears to be the functional enzyme involved in nitrogen metabolism in vivo in the organism, the enzyme is involved in the regulation of nitrogen metabolism and nitrogen fixation via the incorporation of ammonia the glutamine synthetase/glutamate synthase, GS/GOGAT, pathway, the transcriptional regulator GlnR is involved in regulation of the enzyme activity and is able to function as both an activator and repressor of transcription, overview. GSII probably plays and important role in mycelial development as well as differential glnA1 and glnII transcriptional regulation) [Harper 2008]; transcriptional regulation as part of the nitrogen assimilation system, overview [Harper 2008]
Substrates and products in Streptomyces coelicolor: ATP + L-glutamate + NH3 -> ADP + phosphate + L-glutamine [Harper 2008]
Cofactors in Streptomyces coelicolor: ATP [Harper 2008]
Metals and ions in Streptomyces coelicolor: Mg2+ [Harper 2008]
Activators (+) in Streptomyces coelicolor: the level of glnA1 transcription is upregulated under nitrogen limitation conditions. GlnR is able to function as both an activator and repressor of transcription [Harper 2008]
Inhibitors (-) in Streptomyces coelicolor: GlnR is able to function as both an activator and repressor of transcription [Harper 2008]; nitrogen (the activity of GlnA1 is downregulated under conditions of nitrogen excess, through covalent binding of an AMP-moiety to a conserved Tyr405 residue by GlnE, an adenylyltransferase. Both GSII activity and glnII transcription levels increase during nitrogen starvation of morphologically differentiating cultures while there was no change in glnA1 transcription) [Harper 2008]
Source tissue in Streptomyces coelicolor: mycelium [Harper 2008]
Names used in Streptomyces coelicolor: Glutamine synthetase [Harper 2008]

Protein in Methanohalophilus portucalensis: studied in [Robinson 2001]
Substrates and products in Methanohalophilus portucalensis: ATP + 3-aminopentanedioate + hydroxylamine -> ADP + phosphate + ? (the activity with is 3-aminopentanedioate (beta-glutamate) is 7fold less than the rate obtained with alpha-glutamate) [Robinson 2001]; ATP + L-glutamate + hydroxylamine -> ADP + phosphate + gamma-L-glutamylhydroxamate (the activity with L-glutamate is 7fold higher than the rate obtained with 3-aminopentanedioate (beta-glutamate)) [Robinson 2001]
Metals and ions in Methanohalophilus portucalensis: Mg2+ (assay in presence of 55 mM Mg2+) [Robinson 2001]
KM in Methanohalophilus portucalensis: 6 mM for ATP (pH 7.0, 37°C) [Robinson 2001]; 104 mM for L-glutamate (pH 7.0, 37°C) [Robinson 2001]; 175 mM for 3-aminopentanedioate (pH 7.0, 37°C) [Robinson 2001]
Specific activity in Methanohalophilus portucalensis: 7.3 µmol/min/mg (pH 7.0, 37°C) [Robinson 2001]
pH optimum in Methanohalophilus portucalensis: 7 (assay at) [Robinson 2001]
Temperature optimum in Methanohalophilus portucalensis: 37 °C (assay at) [Robinson 2001]
Purification in Methanohalophilus portucalensis: partial [Robinson 2001]

Protein in Danio rerio: glulc (Q08CT3), glula (Q7T2P7), glulb (Q7ZVF2) (glulc (Q08CT3): gene glulc; gene glulc, the paralogue has 2 alternative splice variants; glula (Q7T2P7): gene glula; gene glula, the paralogue has 3 alternative splice variants; glulb (Q7ZVF2): gene glulb; gene glulb, the paralogue has 3 alternative splice variants) [Dhanasiri 2012]
Function in Danio rerio: physiological function (the enzyme glutamine synthetase plays an important role in the nitrogen metabolism of fish and in detoxifying ammonia, fish either decrease the production of ammonia, maintain/increase its excretion, or convert ammonia to less toxic products such as glutamine) [Dhanasiri 2012]
Expression in Danio rerio: up-regulated (hyperammonemic stress during a 72 h during the simulated transport induces the expression of mRNA of splice variants glulb-002 and glulb-003 in brain, liver, and kidney) [Dhanasiri 2012]
Source tissue in Danio rerio: brain [Dhanasiri 2012]; kidney [Dhanasiri 2012]; liver [Dhanasiri 2012]
Temperature optimum in Danio rerio: 26 °C (assay at) [Dhanasiri 2012]
Cloning in Danio rerio: gene glula, DNA and amino acid sequence determination and analysis, phylogenetic analysis [Dhanasiri 2012]; gene glulb, DNA and amino acid sequence determination and analysis, phylogenetic analysis [Dhanasiri 2012]; gene glulc, DNA and amino acid sequence determination and analysis, phylogenetic analysis [Dhanasiri 2012]
Names used in Danio rerio: Glutamine synthetase [Dhanasiri 2012]

Protein in Rhizobium phaseoli: studied in [Kumar 1986]
Substrates and products in Rhizobium phaseoli: ATP + L-Glu + NH4+ -> ADP + phosphate + L-Gln [Kumar 1986]
Inhibitors (-) in Rhizobium phaseoli: Ala (beta-Ala; inhibition of enzyme form GSII and GSIII) [Kumar 1986]; L-methionine sulfoximine (inhibition of enzyme form GSII and GSIII) [Kumar 1986]; Mg2+ (inhibits enzyme form GSIII to nearly 72%, enzyme form GSI 30%, and enzyme form GSII 33.3%) [Kumar 1986]; thymidine (complete inhibition of enzyme form GSII, partial inhibition of enzyme form GSI, no effect on enzyme form GSIII) [Kumar 1986]
Molecular weight in Rhizobium phaseoli: 64570 Da (enzyme form GSI, gel filtration) [Kumar 1986]; 489800 Da (enzyme form GSII, gel filtration) [Kumar 1986]; 891000 Da (enzyme form GSIII, gel filtration) [Kumar 1986]
Thermal stability in Rhizobium phaseoli: 60 °C (20.5% inactivation of enzyme form GSI, 55.4% inactivation of enzyme form GSII, 27.3% inactivation of enzyme form GSIII) [Kumar 1986]

Protein in Cephaloscyllium laticeps / Mobula japanica / Myliobatis australis: studied in [Ari 2008]
Natural substrates and products in Cephaloscyllium laticeps / Mobula japanica / Myliobatis australis: ATP + L-glutamate + NH3 -> ADP + phosphate + L-glutamine [Ari 2008]
Cofactors in Cephaloscyllium laticeps / Mobula japanica / Myliobatis australis: ATP [Ari 2008]
Metals and ions in Cephaloscyllium laticeps / Mobula japanica / Myliobatis australis: Mg2+ [Ari 2008]
Source tissue in Cephaloscyllium laticeps / Mobula japanica / Myliobatis australis: astrocyte [Ari 2008]; glial cell [Ari 2008]; nervous tissue distribution, immunohistochemic analysis, overview [Ari 2008]; telencephalon [Ari 2008]
Application in Cephaloscyllium laticeps / Mobula japanica / Myliobatis australis: the enzyme is a tissue marker in central nervous tissue, especially for astrocytes [Ari 2008]
Names used in Cephaloscyllium laticeps / Mobula japanica / Myliobatis australis: Glutamine synthetase [Ari 2008]

Protein in Dipturus whitleyi: i.e. Spiniraja whitleyi [Ari 2008]
Natural substrates and products in Dipturus whitleyi: ATP + L-glutamate + NH3 -> ADP + phosphate + L-glutamine [Ari 2008]
Cofactors in Dipturus whitleyi: ATP [Ari 2008]
Metals and ions in Dipturus whitleyi: Mg2+ [Ari 2008]
Source tissue in Dipturus whitleyi: astrocyte [Ari 2008]; glial cell [Ari 2008]; nervous tissue distribution, immunohistochemic analysis, overview [Ari 2008]; telencephalon [Ari 2008]
Application in Dipturus whitleyi: the enzyme is a tissue marker in central nervous tissue, especially for astrocytes [Ari 2008]
Names used in Dipturus whitleyi: Glutamine synthetase [Ari 2008]

Protein in Nicotiana tabacum: studied in [Dubois 1996]
Substrates and products in Nicotiana tabacum: ATP + L-Glu + NH4+ -> ADP + phosphate + L-Gln [Dubois 1996]
Localisation in Nicotiana tabacum: chloroplast [Dubois 1996]; cytosol (two cytosolic enzyme forms: Gln 1-3 and Gln 1-5) [Dubois 1996]; plastid [Dubois 1996]
Source tissue in Nicotiana tabacum: flower (enzyme form Gln1-3, and enzyme form Gln1-5 at a low level) [Dubois 1996]; leaf (plastidic enzyme form is localized only in the stroma matrix of chloroplasts and plastids. Cytosolic glutamine synthetase is preferentially localized in the vascular tissue) [Dubois 1996]; root (enzyme form Gln1-3, and enzyme form Gln1-5 at a low level) [Dubois 1996]; stem (enzyme form Gln1-5 at a high level) [Dubois 1996]

Protein in Mycolicibacterium phlei: studied in [Kimura 1989]
Substrates and products in Mycolicibacterium phlei: ATP + L-Glu + NH4+ -> ADP + phosphate + L-Gln [Kimura 1989]
Subunits in Mycolicibacterium phlei: dodecamer (12 * 56000, SDS-PAGE) [Kimura 1989]
Molecular weight in Mycolicibacterium phlei: 56000 Da (12 * 56000, SDS-PAGE) [Kimura 1989]; 670000 Da (gel filtration) [Kimura 1989]
Thermal stability in Mycolicibacterium phlei: 60 °C (1 h, relatively stable) [Kimura 1989]; 65 °C (1 h, 10% loss of activity) [Kimura 1989]
Stability in Mycolicibacterium phlei: activity is not reduced by digestion with trypsin or chymotrypsin at 37°C over 12 h [Kimura 1989]
Storage in Mycolicibacterium phlei: 0-4°C, stable for 10 months [Kimura 1989]

Protein in Lotus japonicus: studied in [Harrison 2003]
Natural substrates and products in Lotus japonicus: ATP + glutamate + NH4+ -> ADP + phosphate + L-glutamine (central enzyme of nitrogen metabolism) [Harrison 2003]
Substrates and products in Lotus japonicus: ATP + glutamate + NH4+ -> ADP + phosphate + L-glutamine [Harrison 2003]
Localisation in Lotus japonicus: cytosol [Harrison 2003]; plastid [Harrison 2003]
Source tissue in Lotus japonicus: leaf [Harrison 2003]; nodule [Harrison 2003]; root [Harrison 2003]
Cloning in Lotus japonicus: cloned in antisense orientation and introduced into host plant, after transformation expression levels of glutamine synthetase were found to be diminished [Harrison 2003]

Protein in Nicotiana benthamiana: isozymes GS1a and GS1b [Rueda-Lopez 2008]
Natural substrates and products in Nicotiana benthamiana: ATP + L-glutamate + NH3 -> ADP + phosphate + L-glutamine [Rueda-Lopez 2008]
Cofactors in Nicotiana benthamiana: ATP [Rueda-Lopez 2008]
Metals and ions in Nicotiana benthamiana: Mg2+ [Rueda-Lopez 2008]
Localisation in Nicotiana benthamiana: cytosol [Rueda-Lopez 2008]
Source tissue in Nicotiana benthamiana: leaf [Rueda-Lopez 2008]
Variants in Nicotiana benthamiana: recombinant transient expression of transcription factor PpDof5 from Pinus pinaster, using infiltration with Agrobacterium tumefaciens cells, the recombinant protein regulates the expression of isozymes GS1a and GS1b promoters in tobacco leaves, overview [Rueda-Lopez 2008]
Cloning in Nicotiana benthamiana: isozymes GS1a and GS1b, expression analysis in leaves [Rueda-Lopez 2008]
Names used in Nicotiana benthamiana: Glutamine synthetase [Rueda-Lopez 2008]

Protein in Methanosarcina mazei: glnA1 (Q8PY99) [Ehlers 2005]
Substrates and products in Methanosarcina mazei: ATP + L-glutamate + NH3 -> ADP + phosphate + L-glutamine [Ehlers 2005]
Metals and ions in Methanosarcina mazei: 2-oxoglutarate (directly stimulates activity) [Ehlers 2005]
Inhibitors (-) in Methanosarcina mazei: nitrogen sensor protein GlnK1 (the nitrogen sensor protein GlnK1 of the methanogenic archaeon interacts and forms stable complexes with glutamine synthetase GlnA1. Complex formation with GlnK1 in the absence of metabolites inhibits the activity of GlnA1. The nitrogen sensor GlnK1 allows finetuning control of the glutamine synthetase activity under changing nitrogen availabilities. The following model is proposed: under nitrogen limitation, increasing concentrations of 2-oxoglutarate stimulate maximal GlnA1 activity and transform GlnA1 into an activated conformation, which prevents inhibition by GlnK1. Upon a shift to nitrogen sufficiency after a period of nitrogen limitation, GlnA1 activity is reduced by decreasing internal 2-oxoglutarate concentrations through diminished direct activation and by GlnK1 inhibition) [Ehlers 2005]
Subunits in Methanosarcina mazei: x * 45000, calculated from sequence [Ehlers 2005]
Molecular weight in Methanosarcina mazei: 45000 Da (x * 45000, calculated from sequence) [Ehlers 2005]
pH optimum in Methanosarcina mazei: 7 (assay at) [Ehlers 2005]
Names used in Methanosarcina mazei: GlnA1 [Ehlers 2005]; MM_0964 (locus name) [Ehlers 2005]

Protein in Gluconacetobacter diazotrophicus: nitrogen fixing bacterium, major supplier of fixed nitrogen to sugarcane [Ureta 2001]
Natural substrates and products in Gluconacetobacter diazotrophicus: ATP + glutamate + NH4+ <=> ADP + phosphate + L-glutamine (central enzyme of nitrogen metabolism) [Ureta 2001]
Substrates and products in Gluconacetobacter diazotrophicus: ATP + glutamate + NH4+ <=> ADP + phosphate + L-glutamine [Ureta 2001]
Cofactors in Gluconacetobacter diazotrophicus: regulated by adenylation [Ureta 2001]
Metals and ions in Gluconacetobacter diazotrophicus: Mg2+ (no effect) [Ureta 2001]
Molecular weight in Gluconacetobacter diazotrophicus: 50000 Da (SDS-PAGE) [Ureta 2001]; 500000 Da (gel filtration) [Ureta 2001]
pH optimum in Gluconacetobacter diazotrophicus: 7.6 [Ureta 2001]

Protein in Thermotoga maritima: glnA (P36205) [Sanangelantoni 1992]
Metals and ions in Thermotoga maritima: Mg2+ (strong inhibition on the Thermotoga maritima activity in extracts of Escherichia coli cells grown in the presence of ammonia) [Sanangelantoni 1992]
Subunits in Thermotoga maritima: dodecamer (12 * 50088, calculated from sequence) [Sanangelantoni 1992]
Molecular weight in Thermotoga maritima: 590000 Da (gel filtration) [Sanangelantoni 1992]
pH optimum in Thermotoga maritima: 7 [Sanangelantoni 1992]
Thermal stability in Thermotoga maritima: 90 °C (no rapid inactivation at temperatures above 90°C) [Sanangelantoni 1992]
Cloning in Thermotoga maritima: expression in Escherichia coli [Sanangelantoni 1992]
Names used in Thermotoga maritima: GlnA [Sanangelantoni 1992]

Protein in Bifidobacterium bifidum A: A [Hatanaka 1987a, Hatanaka 1987b]
Substrates and products in Bifidobacterium bifidum A: ATP + L-Glu + ethylamine -> ADP + phosphate + ? (slightly effective) [Hatanaka 1987a]; ATP + L-Glu + hydroxylamine -> ADP + phosphate + gamma-glutamyl hydroxamate (59% of the activity relative to NH4+) [Hatanaka 1987a]; ATP + L-Glu + methylamine -> ADP + phosphate + ? (slightly effective) [Hatanaka 1987a]; Gln + hydroxylamine + ADP -> gamma-Glutamylhydroxamate + NH4+ + ? [Hatanaka 1987a]; GTP + L-Glu + NH4+ -> GDP + phosphate + L-Gln (15% of the activity relative to ATP) [Hatanaka 1987a]; ATP + L-Glu + NH4+ -> ADP + phosphate + L-Gln [Hatanaka 1987b]

Protein in Bifidobacterium pseudolongum A: A [Hatanaka 1987a, Hatanaka 1987b]
Substrates and products in Bifidobacterium pseudolongum A: ATP + L-Glu + ethylamine -> ADP + phosphate + ? (slightly effective) [Hatanaka 1987a]; ATP + L-Glu + hydroxylamine -> ADP + phosphate + gamma-glutamyl hydroxamate (10% of the activity relative to NH4+) [Hatanaka 1987a]; ATP + L-Glu + methylamine -> ADP + phosphate + ? (slightly effective) [Hatanaka 1987a]; Gln + hydroxylamine + ADP -> gamma-Glutamylhydroxamate + NH4+ + ? [Hatanaka 1987a]; GTP + L-Glu + NH4+ -> GDP + phosphate + L-Gln (no activity) [Hatanaka 1987a]; ATP + L-Glu + NH4+ -> ADP + phosphate + L-Gln [Hatanaka 1987b]

Protein in Pseudomonas aeruginosa: studied in [Janssen 1980, Meyer 1981]
Post-translational modification in Pseudomonas aeruginosa: adenylylation (the enzyme is regulated by adenylylation/deadenylylation. High levels of deadenyllylated biosynthetically active glutamine synthetase are observed in cultures growing with limiting amounts of nitrogen while synthesis of the enzyme is repressed and that present is adenylylated in cultures with excess nitrogen) [Janssen 1980]; adenylylation (enzyme activity is regulated by adenylylation-deadenylylation) [Meyer 1981]
Subunits in Pseudomonas aeruginosa: x * 62000, SDS-PAGE [Meyer 1981]
Molecular weight in Pseudomonas aeruginosa: 62000 Da (x * 62000, SDS-PAGE) [Meyer 1981]
pH range in Pseudomonas aeruginosa: at pH 8.75 the transferase activity of glutamine synthetase is independent of the state of adenylylation, whereas at pH 7.4, the activity depends on the amount of enzyme present and the state of adenylylation [Meyer 1981]; 7.4 (fully adenylylated enzyme form) [Meyer 1981]

Protein in Helicobacter pylori: strain ATCC 43504 [Garner 1998]
Natural substrates and products in Helicobacter pylori: ATP + glutamate + NH4+ -> ADP + phosphate + L-glutamine (central enzyme of nitrogen metabolism, assimilation of ammonia for protein synthesis) [Garner 1998]
Substrates and products in Helicobacter pylori: ATP + glutamate + NH4+ -> ADP + phosphate + L-glutamine [Garner 1998]
Molecular weight in Helicobacter pylori: 54320 Da (calculated from amino acid sequence) [Garner 1998]; 56000 Da (SDS-PAGE) [Garner 1998]
Cloning in Helicobacter pylori: expressed in Escherichia coli SE5000, complementation of glutamine synthase deficient Helicobacter pylori strain [Garner 1998]
Names used in Helicobacter pylori: GlnA [Garner 1998]

Protein in Thermus thermophilus: studied in [Mary 1999]
Natural substrates and products in Thermus thermophilus: ATP + glutamate + NH4+ -> ADP + phosphate + L-glutamine (central enzyme of nitrogen metabolism) [Mary 1999]
Substrates and products in Thermus thermophilus: ATP + glutamate + NH4+ -> ADP + phosphate + L-glutamine [Mary 1999]
Activators (+) in Thermus thermophilus: enzyme interacts with double-stranded DNA [Mary 1999]
Subunits in Thermus thermophilus: dodecamer (12 * 537000, subunit mass by SDS-PAGE, native structure by negative-stain electron microscopy, consists of two hexameric rings) [Mary 1999]
Molecular weight in Thermus thermophilus: 53700 Da (SDS-PAGE) [Mary 1999]; 537000 Da (12 * 537000, subunit mass by SDS-PAGE, native structure by negative-stain electron microscopy, consists of two hexameric rings) [Mary 1999]

Protein in Pseudomonas fluorescens: studied in [Meyer 1981]
Specific activity in Pseudomonas fluorescens: 47.3 µmol/min/mg [Meyer 1981]
Post-translational modification in Pseudomonas fluorescens: adenylylation (enzyme activity is regulated by adenylylation-deadenylylation) [Meyer 1981]
Subunits in Pseudomonas fluorescens: x * 62000, SDS-PAGE [Meyer 1981]
Molecular weight in Pseudomonas fluorescens: 62000 Da (x * 62000, SDS-PAGE) [Meyer 1981]
pH range in Pseudomonas fluorescens: at pH 8.45 the transferase activity of glutamine synthetase is independent of the state of adenylylation, whereas at pH 7.15, the activity depends on the amount of enzyme present and the state of adenylylation [Meyer 1981]; 7.2 (fully adenylylated enzyme form) [Meyer 1981]

Protein in Bifidobacterium breve 203: studied in [Hatanaka 1987a]
Substrates and products in Bifidobacterium breve 203: ATP + L-Glu + ethylamine -> ADP + phosphate + ? (slightly effective) [Hatanaka 1987a]; ATP + L-Glu + hydroxylamine -> ADP + phosphate + gamma-glutamyl hydroxamate (13% of the activity relative to NH4+) [Hatanaka 1987a]; ATP + L-Glu + methylamine -> ADP + phosphate + ? (slightly effective) [Hatanaka 1987a]; Gln + hydroxylamine + ADP -> gamma-Glutamylhydroxamate + NH4+ + ? [Hatanaka 1987a]; GTP + L-Glu + NH4+ -> GDP + phosphate + L-Gln (no activity) [Hatanaka 1987a]

References:
[Hatanaka 1987a] Hatanaka, M.; Tachiki, T.; Furukawa, R.; Tochikura, T. Purification and some properties of glutamine synthetases from Bifidobacteria (1987), Agric. Biol. Chem., 51, 425-433.
[Kumar 1986] Kumar, P.S.; Rao, S.L.N. Identification and characterization of three forms of glutamine synthetase unique to Rhizobia (1986), Curr. Microbiol., 14, 113-116.
[Kimura 1986] Kimura, K.; Matsuoka, K.; Kobayashi, H. Regulation and properties of the glutamine synthetase purified from Photobacterium phosphoreum (1986), J. Biochem., 99, 111-117.
[Meister 1985] Meister, A. Glutamine synthetase from mammalian tissues (1985), Methods Enzymol., 113, 185-199.
[Thomas 1985] Thomas, M.D.; Durbin, R.D. Glutamine synthetase from Pseudomonas syringae pv. tabaci: properties and inhibition by tabtoxinine-beta-lactam (1985), J. Gen. Microbiol., 131, 1061-1067.
[Hatanaka 1987b] Hatanaka, M.; Tachiki, T.; Kumagai, H.; Tochikura, T. Distribution and some properties of glutamine synthetase and glutamate dehydrogenase in Bifidobacteria (1987), Agric. Biol. Chem., 51, 251-252.
[Dubois 1996] Dubois, F.; Brugiere, N.; Sangwan, R.S.; Hirel, B. Localization of tobacco cytosolic glutamine synthetase enzymes and the corresponding transcripts shows organ- and cell-specific patterns of protein synthesis and gene expression (1996), Plant Mol. Biol., 31, 803-817.
[Kimura 1989] Kimura, K.; Suzuki, H.; Nakano, Y. Physical and chemical characterization of glutamine synthetase purified from Mycobacterium phlei (1989), J. Biochem., 105, 648-652.
[Janssen 1980] Janssen, D.B.; op den Camp, H.J.M.; Leenen, P.J.M.; van der Drift, C. The enzymes of the ammonia assimilation in Pseudomonas aeruginosa (1980), Arch. Microbiol., 124, 197-203.
[Ureta 2001] Ureta, A.; Nordlund, S. Glutamine synthetase from Acetobacter diazotrophicus: properties and regulation (2001), FEMS Microbiol. Lett., 202, 177-180.
[Garner 1998] Garner, R.M.; Fulkerson, J.Jr.; Mobley, H.L.T. Helicobacter pylori glutamine synthetase lacks features associated with transcriptional and posttranslational regulation (1998), Infect. Immun., 66, 1839-1847.
[Mary 1999] Mary, J.; Revet, B. Isolation and characterization of a protein with high affinity for DNA: the glutamine synthetase of Thermus thermophilus 111 (1999), J. Mol. Biol., 286, 121-134.
[Harrison 2003] Harrison, J.; Pou de Crescenzo, M.A.; Sene, O.; Hirel, B. Does lowering glutamine synthetase activity in nodules modify nitrogen metabolism and growth of Lotus japonicus? (2003), Plant Physiol., 133, 253-262.
[Watford 2005] Watford, M.; Wu, G. Glutamine metabolism in uricotelic species: variation in skeletal muscle glutamine synthetase, glutaminase, glutamine levels and rates of protein synthesis (2005), Comp. Biochem. Physiol. B, 140, 607-614.
[Meyer 1981] Meyer, J.M.; Stadtman, E.R. Glutamine synthetase of pseudomonads: some biochemical and physicochemical properties (1981), J. Bacteriol., 146, 705-712.
[Scarpeci 2007] Scarpeci, T.E.; Marro, M.L.; Bortolotti, S.; Boggio, S.B.; Valle, E.M. Plant nutritional status modulates glutamine synthetase levels in ripe tomatoes (Solanum lycopersicum cv. Micro-Tom) (2007), J. Plant Physiol., 164, 137-145.
[Ari 2008] Ari, C.; Kalman, M. Evolutionary changes of astroglia in Elasmobranchii comparing to amniotes: a study based on three immunohistochemical markers (GFAP, S-100, and glutamine synthetase) (2008), Brain Behav. Evol., 71, 305-324.
[Harper 2008] Harper, C.; Hayward, D.; Wiid, I.; van Helden, P. Regulation of nitrogen metabolism in Mycobacterium tuberculosis: a comparison with mechanisms in Corynebacterium glutamicum and Streptomyces coelicolor (2008), IUBMB Life, 60, 643-650.
[Berlicki 2008] Berlicki, L. Inhibitors of glutamine synthetase and their potential application in medicine (2008), Mini Rev. Med. Chem., 8, 869-878.
[Rueda-Lopez 2008] Rueda-Lopez, M.; Crespillo, R.; Canovas, F.M.; Avila, C. Differential regulation of two glutamine synthetase genes by a single Dof transcription factor (2008), Plant J., 56, 73-85.
[Matthews 2010] Matthews, G.D.; Gur, N.; Koopman, W.J.; Pines, O.; Vardimon, L. Weak mitochondrial targeting sequence determines tissue-specific subcellular localization of glutamine synthetase in liver and brain cells (2010), J. Cell Sci., 123, 351-359.
[Robinson 2001] Robinson, P.; Neelon, K.; Schreier, H.J.; Roberts, M.F. beta-Glutamate as a substrate for glutamine synthetase (2001), Appl. Environ. Microbiol., 67, 4458-4463.
[Dhanasiri 2012] Dhanasiri, A.K.; Fernandes, J.M.; Kiron, V. Glutamine synthetase activity and the expression of three glul paralogues in zebrafish during transport (2012), Comp. Biochem. Physiol. B, 163, 274-284.
[Ehlers 2005] Ehlers, C.; Weidenbach, K.; Veit, K.; Forchhammer, K.; Schmitz, R.A. Unique mechanistic features of post-translational regulation of glutamine synthetase activity in Methanosarcina mazei strain Gö1 in response to nitrogen availability (2005), Mol. Microbiol., 55, 1841-1854.
[Sanangelantoni 1992] Sanangelantoni, A.; Forlani, G.; Ambroselli, F.; Cammarano, P.; Tiboni, O. The glnA gene of the extremely thermophilic eubacterium Thermotoga maritima Cloning, primary structure, and expression in Escherichia coli (1992), J. Gen. Microbiol., 138, 383-393 .